Automatic matches of the figure's words to Homo sapiens gene names (unchecked): BRAF, EIF2A, ATF4, MYC, ULK1, ATG5

Caption: Multiple stresses promote the unfolded protein response (UPR) in tumor cells, such as hypoxia, activation of the oncogenic transcription factor Myc, and inhibition of the growth-promoting kinase Braf. In response to these stimuli, UPR-dependent activation of the ER-resident kinase, PERK has been most strongly implicated in the induction of autophagy as a cytoprotective pathway. Hypoxia activates PERK, which phosphorylates eIF2α to suppress global translation and to selectively induce ATF4. ATF4 is a transcription factor that promotes expression of the transcription factor CHOP. Together, ATF4 and CHOP drive expression of multiple core autophagy machinery genes, including ULK1, MAP1LC3B (LC3), and ATG5, which collectively promote autophagosome formation (see ). Although the mechanisms by which PERK induces autophagy during Myc activation and Braf inhibition have not been determined, activation of ATF4 and CHOP downstream of PERK may similarly induce the transcription of core autophagy regulators.
Paper: Cellular and metabolic functions for autophagy in cancer cells. Candia M. Kenific, et al. Trends Cell Biol. ;25(1):37-45. PMC4275311, F1
Pathway figure: Cellular and metabolic functions for autophagy in cancer cells
